Pathway: lipoprotein biosynthesis (signal peptide cleavage)
Organism: Escherichia fergusonii (strain ATCC 35469 / DSM 13698 / CCUG 18766 / IAM 14443 / JCM 21226 / LMG 7866 / NBRC 102419 / NCTC 12128 / CDC 0568-73)

Class: Protein modification

Member: Lipoprotein signal peptidase, gene lspA (EFER_0020), UniProt B7LVN3, EC 3.4.23.36
  Release of signal peptides from bacterial membrane prolipoproteins. Hydrolyzes -Xaa-Yaa-Zaa-|-(S,diacylglyceryl)Cys-, in which Xaa is hydrophobic (preferably Leu), and Yaa (Ala or Ser) and Zaa (Gly or Ala) have small, neutral side chains.
  Location: Cell inner membrane; Multi-pass membrane protein
  Function: This protein specifically catalyzes the removal of signal peptides from prolipoproteins.
  Evidence for the pathway: by sequence model
